MNXR118761: reaction in the MetaNetX namespace

Reaction: carbamoyl adenylate (MNXM145614) + kanamycin B (MNXM4629) = 6 H(+) (MNXM1) + Nebramycin IV (MNXM64296) + AMP (MNXM728294)
Mass and charge balanced.
Compounds:
- carbamoyl adenylate (MNXM145614; chebi:73674), C11H14N6O8P, charge -1, SMILES NC(=O)OP(=O)([O-])OC[C@H]1O[C@@H](N2C=NC3=C2N=CN=C3N)[C@H](O)[C@@H]1O
- kanamycin B (MNXM4629; chebi:58549), C18H42N5O10, charge 5, SMILES [NH3+]C[C@H]1O[C@H](O[C@H]2[C@H](O)[C@@H](O[C@H]3O[C@H](CO)[C@@H](O)[C@H]([NH3+])[C@H]3O)[C@H]([NH3+])C[C@@H]2[NH3+])[C@H]([NH3+])[C@@H](O)[C@@H]1O
- H(+) (MNXM1; mnx:PROTON), H, charge 1, SMILES [H+]
- Nebramycin IV (MNXM64296; chebi:177756), C19H38N6O11, charge 0, SMILES NC[C@H]1O[C@H](O[C@H]2[C@H](O)[C@@H](O[C@H]3O[C@H](COC(N)=O)[C@@H](O)[C@H](N)[C@H]3O)[C@H](N)C[C@@H]2N)[C@H](N)[C@@H](O)[C@@H]1O
- AMP (MNXM728294; chebi:456215), C10H12N5O7P, charge -2, SMILES NC1=NC=NC2=C1N=CN2[C@@H]1O[C@H](COP(=O)([O-])[O-])[C@@H](O)[C@H]1O

The same reaction in each source database:
- MetaCyc RXN-14553: kanamycin B + (O-carbamoyl)adenylate = 6''-O-carbamoylkanamycin B + AMP + H+
- ModelSEED rxn44458: Bekanamycin + O-Carbamoyladenylate = AMP + H+ + Nebramycin factor 4
